A biosynthetic gene cluster
Organism: Pseudomonas putida (NCBI taxon 303)
Biosynthetic class: NRPS, Type I (release by macrolactonization)
Locus: JN982332.1. Evidence linking the locus to the compound: Knock-out studies
Annotation: completeness complete, quality questionable, entry retired (Retired in the 2.0 release for unknown reasons).

Annotated genes
- wlpF (AFJ23817.1): OprM family outer membrane protein
- wlpR (AFJ23818.1): LuxR family regulator
- wlpA (AFJ23819.1): WLIP synthetase A

Assembly line
Module 1 on wlpA (NRPS type1): condensation (Starter) - adenylation selecting leucine [Structure-based inference]. inactive
Module 2 on wlpA (NRPS type1): condensation (Dual) - adenylation selecting glutamic acid [Structure-based inference]. inactive
Module 3 on AFJ23825.1 (NRPS type1): condensation (Dual) - adenylation selecting Allo-threonine [Structure-based inference]. inactive
Module 4 on AFJ23825.1 (NRPS type1): condensation (Dual) - adenylation selecting valine [Structure-based inference]. inactive
Module 5 on AFJ23825.1 (NRPS type1): condensation (Dual) - adenylation selecting leucine [Structure-based inference]. inactive
Module 6 on AFJ23825.1 (NRPS type1): condensation (Dual) - adenylation selecting serine [Structure-based inference]. inactive
Module 7 on AFJ23826.1 (NRPS type1): condensation (Dual) - adenylation selecting leucine [Structure-based inference]. inactive
Module 8 on AFJ23826.1 (NRPS type1): condensation (LCL) - adenylation selecting serine [Structure-based inference]. inactive
Module 9 on AFJ23826.1 (NRPS type1): condensation (Dual) - adenylation selecting isoleucine [Structure-based inference]. inactive

References: PMID 22544260

This cluster makes viscosin (MIBiG BGC0000462).

Compounds
- viscosin: C54H95N9O16, 1125.6897 Da; SMILES CCCCCCCC(O)CC(=O)N[C@@H](CC(C)C)C(=O)N[C@H](CCC(O)=O)C(=O)N[C@@H]1C(C)OC(=O)[C@@H](NC(=O)[C@@H](CO)NC(=O)[C@H](CC(C)C)NC(=O)[C@@H](CO)NC(=O)[C@H](CC(C)C)NC(=O)[C@H](NC1=O)C(C)C)[C@@H](C)CC; database ids npatlas:NPA06108